Cdk5rap1 (MGI:MGI:1914221)
GO-CAM causal activity model. Organism: Mus musculus.

Annotated activities:
- Cdk5rap1 acts causally upstream of or within mitochondrial tRNA modification [PMID 25738458]
- Cdk5rap1 acts causally upstream of or within positive regulation of translational fidelity [PMID 25738458]
- Cdk5rap1 acts causally upstream of or within positive regulation of mitochondrial translation [PMID 25738458]
- Cdk5rap1 has tRNA-2-methylthio-N(6)-dimethylallyladenosine(37) synthase activity [PMID 25738458]
Other statements:
- Cdk5rap1 (located in mitochondrion) [PMID 25738458]